SynGO synapse annotation of Slc6a11
Organism: Rattus norvegicus
Type: Gene Ontology causal activity model
Rationale: The paper quantitatively describes the distribution of GAT-1 and GAT-3 at the rat cortex using pre-embedding peroxidase labeling and postimbedding immunogold labeling. Figure 3: electron microscopy images of peroxidase-based immunoreactivity in preembedded material of cortical layers 2-3. In figure 3d dendritic labeling is evident. Figure 3H quantifies the fraction of profiles where immunoreactivity was observed in axons or dendrites. Figure 4h-n expands this analysis . In h-m example images of immunoreactivity in axon terminals, perisynaptic astrocytic processes and post-synaptic elements are shown. In figure 4n a quantification of fraction of profiles where immunoreactivity was observed in the above-mentioned cellular compartments, with a further division into symmetric and asymmetric synapses. Taken together, the data supports a postsynaptic localization of GAT-3.. Experimental description: 'A quantitative analysis of cellular and synaptic localization of GAT-1 and GAT-3 in rat neocortex'. 'Animals and tissue preparation Adult male albino rats (200-225 g; n = 7; Sprague-Dawley, Charles River, Milan, Italy) were used.'

Annotated activities:
1. activity of Slc6a11 [electron microscopy, immunodetection assay: PMID 24368619]
   occurs in: postsynaptic membrane (part of cerebral cortex) [PMID 24368619]

Gene products: Slc6a11